Curated chemical-gene interactions, Comparative Toxicogenomics Database
Organism: Homo sapiens

The compound results in decreased expression of mRNA:
- FN1 (PMID 33064461)

Compound: propylene (MeSH C013658)
